L-leucine biosynthesis in Anaeromyxobacter dehalogenans (strain 2CP-C)

Class: Amino-acid biosynthesis

Sub-pathway: L-leucine from 3-methyl-2-oxobutanoate
Step 2 of 4: 3-isopropylmalate dehydratase large subunit, gene leuC (Adeh_1980), UniProt Q2IJC2, EC 4.2.1.33
  (2R,3S)-3-isopropylmalate = (2S)-2-isopropylmalate [RHEA:32287]
  Cofactors: [4Fe-4S] cluster
  Evidence for the pathway: by sequence model
Step 2 of 4: 3-isopropylmalate dehydratase small subunit, gene leuD (Adeh_1979), UniProt Q2IJC3, EC 4.2.1.33
  (2R,3S)-3-isopropylmalate = (2S)-2-isopropylmalate [RHEA:32287]
  Function: Catalyzes the isomerization between 2-isopropylmalate and 3-isopropylmalate, via the formation of 2-isopropylmaleate.
  Evidence for the pathway: by sequence model
Step 3 of 4: 3-isopropylmalate dehydrogenase, gene leuB (Adeh_2070), UniProt Q2IJK7, EC 1.1.1.85
  (2R,3S)-3-isopropylmalate + NAD(+) = 4-methyl-2-oxopentanoate + CO2 + NADH [RHEA:32271]
  Cofactors: Mg(2+), Mn(2+)
  Location: Cytoplasm
  Function: Catalyzes the oxidation of 3-carboxy-2-hydroxy-4-methylpentanoate (3-isopropylmalate) to 3-carboxy-4-methyl-2-oxopentanoate. The product decarboxylates to 4-methyl-2 oxopentanoate.
  Evidence for the pathway: by sequence model
